Pathway figure: Five-step biotransformation of 1,2,3-trichloropropane into glycerol by the enzymes of the synthetic biodegradation pathway
Paper: Exacerbation of substrate toxicity by IPTG in Escherichia coli BL21(DE3) carrying a synthetic metabolic pathway. Pavel Dvorak, et al. Microb Cell Fact. 2015;14:201. PMC4687329, F1

Caption: Five-step biotransformation of 1,2,3-trichloropropane into glycerol by the enzymes of the synthetic biodegradation pathway. The pathway consists of haloalkane dehalogenase DhaA from Rhodococcus rhodochrous NCIMB 13064 [] with the haloalcohol dehalogenase HheC and epoxide hydrolase EchA from Agrobacterium radiobacter AD1 [, ]. Computer-assisted protein engineering was used to improve activity of the haloalkane dehalogenase towards 1,2,3-trichloropropane, leading to the development of the 32-fold more active and 26-fold more efficient mutant DhaA31 []. Formed glycerol can be utilized in central catabolic pathways of the host cell
